# signal transducer and activator of transcription 6
KEGG ortholog K11225
Symbol: STAT6

## Pathways
  Necroptosis (map04217)
  JAK-STAT signaling pathway (map04630)
  Th1 and Th2 cell differentiation (map04658)
  Th17 cell differentiation (map04659)
  Hepatitis B (map05161)
  Pathways in cancer (map05200)
  Inflammatory bowel disease (map05321)

## Diseases
  Hyper-IgE syndrome (H01968)

## Functional classification
  KEGG Orthology (KO) > Brite Hierarchies > Protein families: genetic information processing > Transcription factors
  Transcription factors > Eukaryotic type > beta-Scaffold factors with minor groove contacts > STAT

## Genes in model organisms
  Homo sapiens (human): STAT6
  Mus musculus (house mouse): Stat6
  Rattus norvegicus (rat): Stat6
  Danio rerio (zebrafish): stat6

## References
  Patel BK et al. Localization of the human stat6 gene to chromosome 12q13.3-q14.1, a region implicated in multiple solid tumors. Genomics 52:192-200 (1998) PMID:9782085
